Enzyme: Transferred to 2.3.3.5
EC 4.1.3.31
Class: Lyases > Carbon-carbon lyases > Oxo-acid-lyases

[Comment]
  Transferred entry: 2-methylcitrate synthase. Now EC 2.3.3.5, 2-methylcitrate synthase

[History]
  EC 4.1.3.31 created 1978, deleted 2002
